LINC01132 (Homo sapiens): relations recorded in Comparative Toxicogenomics Database

LINC01132 is affected by BKM120 [PMID 36139627]; S-(1,2-dichlorovinyl)-L-cysteine [PMID 35811015]; lipopolysaccharide [PMID 35811015]; propofol [PMID 35238236]; sodium arsenite [PMID 29301061]; sotorasib [PMID 36139627]; trametinib [PMID 36139627]; tris(2-butoxyethyl) phosphate [PMID 29024780].